Organism: Encephalitozoon cuniculi (strain GB-M1) (Microsporidian parasite)

Member: Elongation factor 2, gene EFT1 (ECU11_1460), UniProt Q8SQT7, EC 3.6.5.-
  GTP + H2O => GDP + phosphate + H(+) [RHEA:19669]
  Location: Cytoplasm
Member: Elongation factor 1-alpha, gene TEF1 (ECU04_1100), UniProt Q8SS29
  Location: Cytoplasm
  Function: GTP-binding component of the eukaryotic elongation factor 1 complex (eEF1). In its active GTP-bound form, binds to and delivers aminoacyl-tRNA to the A-site of ribosomes during protein biosynthesis. In the presence of a correct codon-anticodon match between the aminoacyl-tRNA and the A-site codon of the ribosome-bound mRNA, the ribosome acts as a GTPase activator and the GTP is hydrolyzed. The inactive GDP-bound form leaves the ribosome and must be recycled by its guanine nucleotide exchange factor (GEF) (eEF1B subcomplex) before binding another molecule of aminoacyl-tRNA. Required for nuclear export of aminoacyl-tRNAs. May also be involved in translational quality control by targeting cotranslationally damaged proteins to the proteasome (By similarity).

Pathway: polypeptide chain elongation (protein biosynthesis) in Encephalitozoon cuniculi (strain GB-M1) (Microsporidian parasite).
